# Type I restriction-modification EcoKI complex
Organism: Escherichia coli K-12
Complex Portal accession: CPX-5628
Assembly: Heteropentamer

Defense mechanisms against foreign DNA introduced by an infectious agent (such as a bacteriophage). Comprises of two enzymatic activities: a restriction endonuclease (REase) and a methyltransferase (MTase). The REase recognizes and cleaves foreign DNA sequences at specific sites, cleaving endonucleolytically at phosphodiester bonds to generate 5′ or 3′ overhangs or blunt ends while the MTase activity ensures discrimination between self and non-self DNA, by transferring methyl groups to the same specific DNA sequence within the host's genome. The complex binds to a bipartite, asymmetric DNA sequence, 5'-AACN6GTGC-3', the MTase transfers the methyl group from S-adenosyl methionine to the C-5 carbon or the N4 amino group of cytosine or to the N6 amino group of adenine on newly replicated, hemimethylated host DNA and switches to an endonuclease activity on unmethylated foreign DNA, cleaving from approximately 100 base pairs to tens of thousands of base pairs away from the target. The latter reaction requires massive ATP hydrolysis to drive translocation of up to 50 kb of DNA at rates of up to 1 kb per second. The DNA is then cleaved at a random sequence remote from the original specificity sequence, with the generation of variable length single-strand overhangs Type-I DNA restriction-modification (R/M) systems are important agents in limiting the transmission of mobile genetic elements responsible for spreading bacterial resistance to antibiotics.

Properties: Molecular weight approximately 440 kDa. The M and S subunits together form a labile methyltransferase that methylates two adenine residues in complementary strands of the bipartite DNA recognition sequence which is stabilized by the binding of the restriction endonuclease proteins.

Gene Ontology: type I site-specific deoxyribonuclease activity (GO:0009035); DNA restriction-modification system (GO:0009307); type I site-specific deoxyribonuclease complex (GO:0019812); sequence-specific DNA binding (GO:0043565); site-specific DNA-methyltransferase (adenine-specific) activity (GO:0009007); S-adenosyl-L-methionine binding (GO:1904047); ATP binding (GO:0005524)

Components:
- hsdS (Type I restriction enzyme EcoKI specificity subunit, UniProt P05719), 1 copy
- hsdR (Type I restriction enzyme EcoKI endonuclease subunit, UniProt P08956), 2 copies
- hsdM (Type I restriction enzyme EcoKI methylase subunit, UniProt P08957), 2 copies

EC: 3.1.21.3, 2.1.1.72
Rhea reactions: RHEA:15197
PDB structures: 2y7h
EMDB maps: EMD-1534
Evidence: biological system reconstruction evidence based on inference from background scientific knowledge used in manual assertion (ECO:0005547)
References: PMID 24068554